UTP and CTP dephosphorylation I
Source: HumanCyc, through Pathway Commons. Organism: Homo sapiens.
Genes (3): CTPS1, CTPS2, NTPCR
Small molecules (10): CDP(3-); CTP(4-); L-glutamate(1-); L-glutamine zwitterion; UDP(3-); UTP(4-); cytidine; cytidine 5'-monophosphate(2-); uridine; uridine 5'-monophosphate(2-)
The pairs below are inferred automatically from reactions and complexes. Any citations are for those, not for the pair itself.

Network:
CTPS1 catalyses a step that precedes the step catalysed by NTPCR [PMID 16179339, 17291528].
CTPS2 catalyses a step that precedes the step catalysed by NTPCR [PMID 10899599, 16179339, 17291528].
CTP(4-) is consumed under control of NTPCR [PMID 17291528].
UTP(4-) is consumed under control of CTPS1, CTPS2 [PMID 10899599, 16179339, 16820675]; NTPCR [PMID 17291528].
L-glutamine zwitterion is consumed under control of CTPS1, CTPS2 [PMID 10899599, 16179339, 16820675].
CTP(4-) is used to produce CDP(3-) [PMID 131802, 193556, 1810251, 1851158, 2987258, 6091737 and 25 more].
UTP(4-) is used to produce CTP(4-), L-glutamate(1-) [PMID 10899599, 16179339, 16820675]; UDP(3-) [PMID 1851158, 4276999, 8995405, 9099850, 9342341, 9364474 and 22 more].
uridine 5'-monophosphate(2-) is used to produce uridine [PMID 64250, 2129526, 2157703, 2344353, 2826576, 2840110 and 16 more].
CDP(3-) is used to produce cytidine 5'-monophosphate(2-) [PMID 40615, 9556635, 10215863, 10400613, 10462544, 10681547 and 12 more].
UDP(3-) is used to produce uridine 5'-monophosphate(2-) [PMID 40615, 9556635, 10369669, 10393803, 10400613, 10462544 and 13 more].
L-glutamine zwitterion is used to produce L-glutamate(1-) [PMID 762062, 1460020, 2564390, 3214421, 4348202, 4684686 and 16 more]; CTP(4-) [PMID 10899599, 16179339, 16820675].
cytidine 5'-monophosphate(2-) is used to produce cytidine [PMID 2129526, 2344353, 2826576, 8450671, 9428647, 9923963 and 8 more].
Each of CTPS1, CTPS2 controls production of CTP(4-), L-glutamate(1-) [PMID 10899599, 16179339, 16820675].
NTPCR controls production of CDP(3-), UDP(3-) [PMID 17291528].
UTP(4-) reacts with L-glutamine zwitterion [PMID 10899599, 16179339, 16820675].